Organism: Homo sapiens
Source: UniProt keyword, keyword

Members (24):
SLC30A1, SLC30A10, SLC30A2, SLC30A3, SLC30A4, SLC30A5, SLC30A6, SLC30A7, SLC30A8, SLC30A9, SLC39A1, SLC39A10, SLC39A11, SLC39A12, SLC39A13, SLC39A14, SLC39A2, SLC39A3, SLC39A4, SLC39A5, SLC39A6, SLC39A7, SLC39A8, SLC39A9

Category: Zinc transport